Dync1li2 (MGI:MGI:107738)
GO-CAM causal activity model. Organism: Mus musculus.

Annotated activities:
- Dync1li2 acts causally upstream of or within microtubule cytoskeleton organization [mutant phenotype: PMID 19540120]
- Dync1li2 acts causally upstream of or within centrosome localization [mutant phenotype: PMID 19540120]
- Dync1li2 has protein binding; input Pard3 [physical interaction: PMID 19540120]